Text mining of the figure suggests these Homo sapiens genes: GIN1, TNFSF14, SLC31A1, UBXN11, MECR, CLOCK, TRNT1, ABI3

Caption: Multiple interactions among the components involved in floral signal transduction in response to sugar-hormone interplay. Components of the pathways are grouped into those that promote (↓) and those that repress (⊥) floral signal transduction. Sugars affect the vegetative-to-reproductive phase transition through their function as energy sources, osmotic regulators, signaling molecules, and by their interaction with mineral and phytohormone networks (Ohto et al., ; Lloyd and Zakhleniuk, ; Matsoukas et al., ). Starch metabolism-related events have a key role in developmental phase transitions (Corbesier et al., ; Matsoukas et al., ). The actions of all pathways ultimately converge to control the expression of a small number of so-called floral pathway integrators (FPIs), which include FLOWERING LOCUS T (FT; Kardailsky et al., ; Kobayashi et al., ) and SUPPRESSOR OF CONSTANS1 (SOC1; Yoo et al., ). These act on floral meristem identity (FMI) genes such as LEAFY (LFY; Lee et al., ) and APETALA1 (AP1; Wigge et al., ; Yamaguchi et al., ), which result in floral induction. The main components and interactions are depicted in the diagram, but additional elements have been omitted for clarity. Comprehensive reviews are available (Smeekens et al., ; Depuydt and Hardtke, ; Huijser and Schmid, ; Andres and Coupland, ; Matsoukas et al., ) and should be referred to for additional pieces of information.
Paper: Interplay between sugar and hormone signaling pathways modulate floral signal transduction. Ianis G. Matsoukas. Front Genet. 2014;5:218. PMC4131243, Figure 1
Pathway figure: Multiple interactions among the components involved in floral signal transduction in response to sugar-hormone interplay
